Protein geranylgeranylation 1 (Mouse)
Organism: Mus musculus
Type: Gene Ontology causal activity model
Gene products: Chm, Ptp4a2, Rabggta, Rabggtb

Activities in causal order:
1. enzyme-substrate adaptor activity, enabled by Chm [sequence orthology: PMID 10491170, PMID 8513495]
   occurs in: cytosol [PMID 8513495]
   part of: protein geranylgeranylation [PMID 8513495]
   provides input for step 3 (Rab-protein geranylgeranyltransferase complex Rab geranylgeranyltransferase activity)
2. enzyme inhibitor activity, enabled by Ptp4a2 [direct assay: PMID 11447212]
   occurs in: cytosol [PMID 11447212]
   directly negatively regulates (-) step 3 (Rab-protein geranylgeranyltransferase complex Rab geranylgeranyltransferase activity) [direct assay: PMID 11447212]
3. Rab geranylgeranyltransferase activity, enabled by Rab-protein geranylgeranyltransferase complex (made of Rabggta, Rabggtb) [mutant phenotype: PMID 10737774]
   2-trans,6-trans,10-trans-geranylgeranyl diphosphate => diphosphate(3-)
   occurs in: cytosol [PMID 18161010, PMID 8513495]
   part of: protein geranylgeranylation [PMID 10737774]